# 3,5,7,9,11,13,15-Heptaoxo-hexadecanoyl-[acp]
KEGG compound C12348

Properties:
- Formula: C16H17O8SR

Reactions:
- Acetyl-CoA + 7 Malonyl-CoA + Acyl-carrier protein <=> 3,5,7,9,11,13,15-Heptaoxo-hexadecanoyl-[acp] + 7 CO2 + 7 CoA (R06635, EC 2.3.1.-)
- 8 Malonyl-CoA + Acyl-carrier protein <=> 3,5,7,9,11,13,15-Heptaoxo-hexadecanoyl-[acp] + 8 CO2 + 8 CoA (R09258, EC 2.3.1.-)
- 3,5,7,9,11,13,15-Heptaoxo-hexadecanoyl-[acp] <=> 7,9,12-Octaketide intermediate 1 (R09259)

Pathways:
- Biosynthesis of type II polyketide backbone (map01056)
- Metabolic pathways (map01100)
- Biosynthesis of secondary metabolites (map01110)

Modules:
- Type II polyketide backbone biosynthesis, acyl-CoA + malonyl-CoA => polyketide (M00778)

Classification:
- Lipids > FA  Fatty acyls > FA07 Fatty esters > FA0706 Fatty acyl ACPs

Comment:
- Generic compound in reaction hierarchy

Cross-references:
- PubChem: 582738
- LIPIDMAPS: LMFA07060021
